Organism: Mus musculus

Ligands in cell-cell communication lists:
Pon2 (Serum paraoxonase/arylesterase 2): listed by Baccin 2020, Cain 2020, CellTalkDB, OmniPath ligrecextra, Skelly 2018; secreted ligand; curators' verdict: not expressed; PMID 16537434
Tph1 (Tryptophan 5-hydroxylase 1): listed by Cain 2020, LIANA mouse consensus, NicheNet v1, OmniPath ligrecextra; stimulation; PMID 32196115, 10953292
Cxcl13 (C-X-C motif chemokine 13): listed by Cain 2020, OmniPath ligrecextra, Skelly 2018
5-HT-DOPA (made or released through Ddc): listed by CellChatDB v2; SerotoninDopamin signalling; non-protein signaling
5HT (made or released through Tph1+Tph2+Ddc+Slc18a1+Slc18a2): listed by NeuronChatDB; Neurotransmitter
Agt (Angiotensinogen): listed by NicheNet v1; predicted
Anxa1 (Annexin A1): listed by NicheNet v1; predicted
App (Amyloid-beta precursor protein): listed by NicheNet v1; predicted
Avp (Vasopressin-neurophysin 2-copeptin): listed by NicheNet v1; predicted
Cck (Cholecystokinin): listed by NicheNet v1; predicted
Edn1 (Endothelin-1): listed by NicheNet v1; predicted
Edn2 (Endothelin-2): listed by NicheNet v1; predicted
Edn3 (Endothelin-3): listed by NicheNet v1; predicted
F2 (Prothrombin): listed by NicheNet v1; predicted
Gast (Gastrin): listed by NicheNet v1; predicted
Gcg (Pro-glucagon): listed by NicheNet v1; predicted
Ghrl (Appetite-regulating hormone): listed by NicheNet v1; predicted
Gnrh1 (Progonadoliberin-1): listed by NicheNet v1; predicted
Grp (Gastrin-releasing peptide): listed by NicheNet v1; predicted
Hcrt (Hypocretin neuropeptide precursor): listed by NicheNet v1; predicted
Kiss1 (Metastasis-suppressor KiSS-1): listed by NicheNet v1; predicted
Kng1 (Kininogen-1): listed by NicheNet v1; predicted
Nmb (Neuromedin-B): listed by NicheNet v1; predicted
Nms (Neuromedin-S): listed by NicheNet v1; predicted
Nmu (Neuromedin-U): listed by NicheNet v1; predicted
Npff (Pro-FMRFamide-related neuropeptide FF): listed by NicheNet v1; predicted
Nps (Neuropeptide S): listed by NicheNet v1; predicted
Nts (Neurotensin/neuromedin N): listed by NicheNet v1; predicted
Oxt (Oxytocin-neurophysin 1): listed by NicheNet v1; predicted
Pmch (Pro-MCH): listed by NicheNet v1; predicted
Prok1 (Prokineticin-1): listed by NicheNet v1; predicted
Prok2 (Prokineticin-2): listed by NicheNet v1; predicted
Qrfp (Orexigenic neuropeptide QRFP): listed by NicheNet v1; predicted
Saa1 (Serum amyloid A-1 protein): listed by NicheNet v1; predicted
Serotonin: listed by MEBOCOST; metabolite receptor; PMID 20521326, 32857933, 16251523, 27959337, 27024926, 32615731
Tac1 (Protachykinin-1): listed by NicheNet v1; predicted
Tac2: listed by NicheNet v1; predicted
Tph1+Slc18a1: listed by CellChatDB v2; 5-HT signalling; non-protein signaling; PMID 23328530
Tph1+Slc18a2: listed by CellChatDB v2; 5-HT signalling; non-protein signaling; PMID 23328530
Tph1+Slc6a4: listed by CellChatDB v2; 5-HT signalling; non-protein signaling; PMID 23328530
Tph2+Slc18a1: listed by CellChatDB v2; 5-HT signalling; non-protein signaling; PMID 23328530
Tph2+Slc18a2: listed by CellChatDB v2; 5-HT signalling; non-protein signaling; PMID 23328530
Tph2+Slc6a4: listed by CellChatDB v2; 5-HT signalling; non-protein signaling; PMID 23328530
Trh (Pro-thyrotropin-releasing hormone): listed by NicheNet v1; predicted
Tryptamine: listed by MEBOCOST; metabolite receptor
Uts2 (Urotensin-2): listed by NicheNet v1; predicted
Uts2b (Urotensin-2B): listed by NicheNet v1; predicted
Xcl1 (Lymphotactin): listed by NicheNet v1; predicted

Receptor: Htr2a
Protein name: 5-hydroxytryptamine receptor 2A